L-methionine biosynthesis via de novo pathway in Streptococcus pneumoniae serotype 4 (strain ATCC BAA-334 / TIGR4)

Class: Amino-acid biosynthesis

Sub-pathway: L-methionine from L-homocysteine (MetE route)
Step 1 of 1: 5-methyltetrahydropteroyltriglutamate--homocysteine methyltransferase, gene metE (SP_0585), UniProt Q97S31, EC 2.1.1.14
  5-methyltetrahydropteroyltri-L-glutamate + L-homocysteine = tetrahydropteroyltri-L-glutamate + L-methionine [RHEA:21196]
  Cofactors: Zn(2+)
  Evidence for the pathway: by sequence model

Sub-pathway: O-acetyl-L-homoserine from L-homoserine
Step 1 of 1: Homoserine O-acetyltransferase, gene metAA (SP_1576), UniProt Q97PM9, EC 2.3.1.31
  L-homoserine + acetyl-CoA = O-acetyl-L-homoserine + CoA [RHEA:13701]
  Location: Cytoplasm
  Function: Transfers an acetyl group from acetyl-CoA to L-homoserine, forming acetyl-L-homoserine.
  Evidence for the pathway: by sequence model
